Candidate Homo sapiens genes, from OCR of the figure and alias matching: CAT

Caption: (A) A schematic representation of a dynamic seesaw-like model of nanoceria and different enzyme-mimicking activities by ceria-based nanozymes. (B) Schematic representation of the SOD-mimetic mechanism of nanoceria. (C) The mechanism involves several redox steps at the nanoparticle surface: ① Oxygen vacancies present on the nanoceria surface act as active sites; ② H2O2 binds to surface Ce4+ sites; ③ This interaction leads to proton release and electron transfer, reducing Ce4+ to Ce3+; ④ Molecular oxygen (O2) is subsequently released from the reduced vacancy site; ⑤ A superoxide (O2−) radical binds to the exposed oxygen vacancy; ⑥ The radical undergoes dismutation to form H2O2, which is released from the surface. ⑦ A second superoxide anion binds and completes the redox cycle, mimicking native superoxide dismutase (SOD) activity by converting reactive oxygen species (ROS) into less harmful products. (D) Illustrated mechanisms of catalase-like activity by nanoceria: The steps involved in the oxidation reactions follow the same order as shown in Scheme 1C (steps ① to ④). Step ⑤ represents the interaction of hydrogen peroxide (H2O2) with a site containing two Ce3+ ions, while step ⑥ denotes the uptake of two protons during the process. (E) Reaction pathway for peroxidase catalysis using nanoceria. Reproduced with permission from [48]. Copyright, 2023, American Chemical Society
Paper: Nanoceria as Next-Generation Immunotherapeutics: Applications in Chronic Inflammation, Cancer, and Tissue Repair. Kay Hadrick, et al. J Nanotheranostics. 2025 Dec;6(4). PMC12806182, S1
Pathway figure: A schematic representation of a dynamic seesaw-like model of nanoceria and different enzyme-mimicking activities by ceria-based nanozymes
